Thyroid hormone synthesis, Decreased leads to Impairment, Learning and memory
Key event relationship 1506, AOP-Wiki
Upstream event: Thyroid hormone synthesis, Decreased
Downstream event: Impairment, Learning and memory

Taxa (evidence): rat (moderate), human (moderate), mammals (high), fish (high), Amphibia (moderate), Aves (moderate)
Life stages: During brain development (high)
Sex: Unspecific (moderate)

Part of:
- Inhibition of Na+/I- symporter (NIS) leads to learning and memory impairment (AOP 54)

Description:
It is widely accepted that the thyroid hormones (TH) play a prominent role in the development and function of the CNS, including hippocampus and neocortex, two critical brain structure closely linked to the cognitive function (Gilbert et al., 2012). Brain concentrations of T4 are dependent on transfer of T4 from serum, through the vascular endothelia, into astrocytes. In astrocytes, T4 is converted to T3 by deiodinase and subsequently transferred to neurons cellular membrane transporters. In the brain T3 controls transcription and translation of genes responsible for normal hippocampal structural and functional development. Normal hippocampal structure and physiology are critical for the development of cognitive function. Thus, there is an indisputable indirect link between TH synthesis, controlling the levels of T4 in serum, and cognitive function, including learning and memory processes.

Weight of evidence:
The weight of evidence supporting the relationship between decreased TH synthesis and learning and memory impairments (occurring as a consequence of altered neuronal network and synaptic function) is strong (Vara et al., 2002; Sui and Gilbert, 2003, 2004, 2011;Dong et al., 2005; Sui et al., 2005). This is consistent with the well understood and documented relationship between TH synthesis that is responsible for TH concentrations in serum, and consequently in brain. TH controls brain development and function, including learning and memory processes, in humans and animals.

Biological plausibility:
The importance of thyroid hormones (TH) in brain development has been recognised and investigated for many decades (Bernal, 2011; Williams 2008). Several human studies have shown that low levels of circulating maternal TH (as a consequence of a decrease of TH synthesis) can lead to neurophysiological deficits in the offspring, including learning and memory deficits, or even cretinism in most severe cases (Zoeller and Rovet, 2004; Henrichs et al., 2010).

Empirical evidence:
A number of studies have consistently reported alterations in synaptic transmission resulting from developmental TH disruption, and leading to decreased cognition. Developmental hypothyroidism reduces the functional integrity in brain regions critical for learning and memory. For example, pyramidal neurons of hypothyroid animals have fewer synapses and an impoverished dendritic arbor (Rami et al., 1986a, Madeira et al., 1992) that would lead to cognitive impairments.
Both hippocampal regions (area CA1 and dentate gyrus) exhibit alterations in excitatory and inhibitory synaptic transmission following reductions in serum TH in the pre and early postnatal period (Vara et al., 2002; Sui and Gilbert, 2003; Sui et al., 2005; Gilbert and Sui, 2006; Taylor et al., 2008; Gilbert, 2011; Gilbert et al., 2016). These deficits persist into adulthood long after recovery to euthyroid status.
Hypothyroidism, induced by different approaches, including inhibition of TH synthesis, during development reduces the capacity for synaptic plasticity in juvenile and adult offspring (Vara et al., 2002; Sui and Gilbert, 2003; Dong et al., 2005; Sui et al., 2005; Gilbert and Sui, 2006; Taylor et al., 2008; Gilbert, 2011; Gilbert et al., 2016). Impairments in synaptic function and plasticity are observed coincident with deficits in learning tasks that require the hippocampus.
Several in vivo studies have reported associations between decrease of TH synthesis (induced by TPO inhibitors) and learning and memory impairments:
- Davenport and Dorcey, 1972; Tamasy et al., 1986: In these in vivo studies, deficits in passive avoidance learning have been reported, but these early observations are often limited to animals suffering fairly severe hormonal deprivation.
- Akaike, 1991: in this in vivo study, temporary hypothyroidism was induced in neonatal rats by 0.02% PTU administration to lactating dams during days 0-19 after delivery. The radial arm maze test started at 13 weeks revealed that the PTU animals required more trials until they showed the first well-performed trial (with 3-fold more errors on day 3). The total number of choices was also larger, with less correct choices. These results suggest an involvement of temporary neonatal hypothyroidism in learning and memory impairment.
- Axelstad et al., 2008: in this in vivo study, radial arm maze deficits were recorded in adult offspring of rat dams treated with high doses of the TPO inhibitor, propylthiouracil (PTU), throughout gestation and lactation. Data showed a ~66% increase in the total number of errors made in the radial arm maze during 3 weeks of testing, in adult male rats perinatally exposed to 1.6 mg/kg/day of PTU from GD7 to PND17.
- Shafiee et al., 2016: This in vivo study investigated the effects of PTU (TPO inhibitor, 100 mg/L) in pregnant rats to evaluate the effects elicited by maternal hypothyroidism in the offspring. PTU was added to the drinking water from gestation day 6 to PND 21. Analysis of hippocampal BDNF levels, and learning and memory tests were performed on PNDs 45-52 on pups. These results indicated that hypothyroidism during the fetal period and the early postnatal period was associated with: (i) ~ 70% reduction of total serum T4, (ii) ~ 5-fold increase of total serum TSH levels (on PND 21; no significant differences could be found at the end of the behavioral testing, on PND 52), (iii) reduction of hippocampal BDNF protein levels (~ 8% decrease vs control), (iv) impairment of spatial learning and memory, in both male and female rat offspring.
- Gilbert et al., 2016: in this in vivo study, exposure to PTU during development produced dose-dependent reductions in mRNA expression of nerve growth factor (Ngf) in whole hippocampus of neonates. These changes in basal expression persisted to adulthood despite the return to euthyroid conditions in blood. Developmental PTU treatment dramatically reduced the activity-dependent expression of neurotrophins and related genes in neonate hippocampus and was accompanied by deficits in hippocampal-based learning (e.g., mean latency to find a hidden platform, at 2nd trial resulted ~60% higher in rats treated with 10 ppm PTU).
- Gilbert and Sui, 2006: in this in vivo study, administration of 3 or 10 ppm PTU to pregnant and lactating dams via the drinking water from GD6 until PND30 caused a 47% and 65% reduction in serum T4, in the dams of the low and high-dose groups, respectively. Baseline synaptic transmission was impaired in PTU-exposed animals: mean EPSP slope (by ~60% with 10 ppm PTU) and population spike amplitudes (by ~70% with 10 ppm PTU) in the dentate gyrus were reduced in a dose-dependent manner in adult offspring of PTU-treated dams. High-dose animals (10 ppm) demonstrated very little evidence of learning despite 16 consecutive days of training (~5-fold higher mean latency to find the hidden platform, used as an index of learning).
- Gilbert, 2011: in this in vivo study, trace fear conditioning deficits to context and to cue were reported in animals treated with PTU; animals also displayed synaptic transmission and LTP deficits in hippocampus. Baseline synaptic transmission was impaired in PTU-exposed animals (by ~50% in animal treated with 3 ppm PTU). EPSP slope amplitudes in the dentate gyrus were reduced in a dose-dependent manner in adult offspring of PTU-treated dams.
In addition, studies in humans have shown associations between hypothyroidism and decreased memory and learning:
- Oerbeck et al., 2003: This study reported visual and verbal memory deficits in congenitally hypothyroid (CH) children. The CH group attained significantly lower scores than control subjects on intellectual, motor, and school-associated tests (total IQ: 102.4 vs 111.4). All verbal memory tasks were impaired; visual memory domain gave less consistent findings.
- Wheeler et al., 2011: Functional magnetic resonance imaging (fMRI) data from humans support the relationship between decreased serum concentrations of TH (occurring as a consequence of a decrease of TH synthesis) and memory deficits. CH subjects scored significantly below controls on indices of verbal but not visual memory as well as aspects of everyday memory functioning.
- Willoughby et al., 2013: The present study analysed 26 children with early-treated congenital hypothyroidism (CH), 23 children born to women with inadequately treated hypothyroidism during pregnancy (HYPO), and 30 typically developing controls. Results showed that relative to controls, CH and HYPO groups both exhibited weaknesses in episodic autobiographical memory, but not semantic autobiographical memory. In particular, CH and HYPO groups showed difficulty in recalling event details (i.e., the main happenings) and visual details from past experiences, confirming memory deficits.
- Willoughby et al., 2014: Congenitally hypothyroid children and children born to women with high TSH during pregnancy (biomarker of decreased TH synthesis) were weaker in recalling event and perceptual details from past naturally-occurring autobiographical events than age matched controls. HYPO cases scored significantly below controls on one objective and several subjective memory indices, and these were correlated with lower hippocampal volumes (brain region critical for learning and memory).

Uncertainties and inconsistencies:
Numerous studies reported that iodine deficiency in critical periods of brain development and growth causes severe and permanent growth and cognitive impairment (cretinism) (Pesce and Kopp, 2014; de Escobar et al., 2007; de Escobar et al., 2008; Zimmermann, 2007; Melse-Boonstra and Jaiswal, 2010; Horn and Heuer, 2010; Zimmermann, 2012). However, direct quantitative correlation between decreased TH synthesis (as a consequence of TPO inhibition) and decreased cognition, in support to this KER, were not assessed in these reports.
Moreover, Wheeler et al., 2012 used fMRI visuospatial memory task to assess hippocampal activation in adolescents with CH (N = 14; age range, 11.5-14.7 years) compared with controls (N = 15; age range, 11.2-15.5 years). Despite, adolescents with congenital hypothyroidism showed both increased magnitude of hippocampal activation relative to controls and bilateral hippocampal activation when only the left was observed in controls, no group differences were recorded in task performance.

Quantitative understanding:
Temporal concordance between decrease of TH synthesis and disrupted brain development leading to learning and memory impairment has repeatedly been documented by demonstrating that there are critical windows during brain development where permanent changes are triggered. Hormone replacement studies have also demonstrated that structural alterations in brain are reduced or eliminated if T4 (and/or T3) treatment is given during critical developmental windows (Goodman and Gilbert., 2007; Auso et al., 2004; Lavado-Autric et al., 2003; Berbel et al., 2010; Koibuchi and Chin, 2000). However, quantitative data in support of this indirect KER are not available.

Taxonomic applicability:
Deficiencies in learning and memory following developmental hypothyroidism (TH synthesis inhibition) have been documented mainly in rodents and humans.
According to the evaluation of the empirical taxonomic domain of applicability (tDOA) of an adverse outcome pathway network for thyroid hormone system disruption (THSD) by Haigis et al., 2023, the level of confidence for a linkage between THSD and developmental neurotoxicity (DNT) in general was considered high for mammals and fish, and moderate for amphibians and birds. However, evidence specifically linking THSD to impaired learning and memory in nonmammalian vertebrates is generally missing. No empirical evidence linking THSD to impaired learning and memory was found for reptiles, but this taxon is considered part of the plausible tDOA based on the evaluation by Haigis et al., 2023. Scientific inference and the presence of comparable neurological structures indicate that impaired learning and memory can plausibly be measured and is plausibly linked to THSD (Hussan et al., 2022, Naumann et al., 2015, Rivera and Lock, 2008).

References:
Akaike M, Kato, N., Ohno, H., Kobayashi, T. (1991). Hyperactivity and spatial maze learning impairment of adult rats with temporary neonatal hypothyroidism. Neurotoxicol Teratol 13:317-322.
Auso E, Lavado-Autric R, Cuevas E, Del Rey FE, Morreale De Escobar G, Berbel P. (2004). A moderate and transient deficiency of maternal thyroid function at the beginning of fetal neocorticogenesis alters neuronal migration. Endocrinology 145:4037-4047.
Axelstad M, Hansen PR, Boberg J, Bonnichsen M, Nellemann C, Lund SP, Hougaard KS, U H. (2008). Developmental neurotoxicity of Propylthiouracil (PTU) in rats: relationship between transient hypothyroxinemia during development and long-lasting behavioural and functional changes. Toxicol Appl Pharmacol 232:1-13.
Berbel P, Navarro D, Auso E, Varea E, Rodriguez AE, Ballesta JJ, Salinas M, Flores E, Faura CC, de Escobar GM. (2010). Role of late maternal thyroid hormones in cerebral cortex development: an experimental model for human prematurity. Cereb Cortex 20:1462-1475.
Bernal J. (2011). Thyroid hormone transport in developing brain. Curr Opin Endocrinol Diab Obes 18:295–299.
Davenport JW, Dorcey TP. (1972). Hypothyroidism: learning deficit induced in rats by early exposure to thiouracil. Horm Behav 3:97-112.
de Escobar GM, Obregon MJ, del Rey FE. (2007). Iodine deficiency and brain development in the first half of pregnancy. Public Health Nutr.10(12A):1554–1570.
de Escobar GM, Ares S, Berbel P, Obregon MJ, del Rey FE. (2008). The changing role of maternal thyroid hormone in fetal brain development. Semin Perinatol. 32(6):380–386.
Dong J, Yin H, Liu W, Wang P, Jiang Y, Chen J. (2005). Congenital iodine deficiency and hypothyroidism impair LTP and decrease C-fos and C-jun expression in rat hippocampus. Neurotoxicology 26:417-426.
Gilbert ME. (2004). Alterations in synaptic transmission and plasticity in area CA1 of adult hippocampus following developmental hypothyroidism. Brain Res Dev Brain Res 148:11-18.
Gilbert ME, Sui L. (2006). Dose-dependent reductions in spatial learning and synaptic function in the dentate gyrus of adult rats following developmental thyroid hormone insufficiency. Brain Res 1069:10-22.
Gilbert ME. (2011). Impact of low-level thyroid hormone disruption induced by propylthiouracil on brain development and function. Toxicol Sci 124:432-445.
Gilbert ME, Rovet J, Chen Z, Koibuchi N. (2012). Developmental thyroid hormone disruption: prevalence, environmental contaminants and neurodevelopmental consequences. Neurotoxicology 33(4):842-852.
Gilbert ME, Sanchez-Huerta K, Wood C. (2016). Mild Thyroid Hormone Insufficiency During Development Compromises Activity-Dependent Neuroplasticity in the Hippocampus of Adult Male Rats. Endocrinology 157:774-787.
Goodman JH, Gilbert ME. (2007). Modest thyroid hormone insufficiency during development induces a cellular malformation in the corpus callosum: a model of cortical dysplasia. Endocrinology. 2007 Jun;148(6):2593-7.
Haigis A-C., Vergauwen L., LaLone C.A., Villeneuve D.L., O'Brien J.M., Knapen D. (2023). Cross-species applicability of an adverse outcome pathway network for thyroid hormone system disruption. Toxicol Sci. 195, 1-27.
Henrichs J, Bongers-Schokking JJ, Schenk JJ, Ghassabian A, Schmidt HG, Visser TJ, Hooijkaas H, de Muinck Keizer-Schrama SM, Hofman A, Jaddoe VV, Visser W, Steegers EA, Verhulst FC, de Rijke YB, Tiemeier H. (2010). Maternal thyroid function during early pregnancy and cognitive functioning in early childhood: the generation R study. J Clin Endocrinol Metab 95:4227–4234.
Horn S, Heuer H. (2010). Thyroid hormone action during brain development: more questions than answers. Mol Cell Endocrinol. 315(1–2):19–26.
Hussan, M. T., Sakai, A., and Matsui, H. (2022). Glutamatergic pathways in the brains of turtles: A comparative perspective among reptiles, birds, and mammals. Front. Neuroana. 16, 937504.
Koibuchi N, Chin WW. (2000). Thyroid hormone action and brain development. Trends Endocrinol Metab 11:123-128.
Lavado-Autric R, Auso E, Garcia-Velasco JV, Arufe Mdel C, Escobar del Rey F, Berbel P, Morreale de Escobar G. (2003). Early maternal hypothyroxinemia alters histogenesis and cerebral cortex cytoarchitecture of the progeny. J Clin Invest 111:1073-1082.
Madeira MD, Sousa N, Lima-Andrade MT, Calheiros F, Cadete-Leite A, Paula-Barbosa MM. (1992). Selective vulnerability of the hippocampal pyramidal neurons to hypothyroidism in male and female rats. J Comp Neurol 322:501-518.
Melse-Boonstra A, Jaiswal N. (2010). Iodine deficiency in pregnancy, infancy and childhood and its consequences for brain development. Best Pract Res Clin Endocrinol Metab. 24(1):29–38.
Naumann, R. K., Ondracek, J. M., Reiter, S., Shein-Idelson, M., Tosches, M. A., Yamawaki, T. M., and Laurent, G. (2015). The reptilian brain. Curr. Biol. 25, R317–R321.
Oerbeck B, Sundet K, Kase BF, Heyerdahl S. (2003). Congenital hypothyroidism: influence of disease severity and L-thyroxine treatment on intellectual, motor, and school-associated outcomes in young adults. Pediatrics 112:923-930.
Pesce L, Kopp P. (2014). Iodide transport: implications for health and disease. Int J Pediatr Endocrinol. 2014(1):8.
Rami A, Patel AJ, Rabie A. (1986a). Thyroid hormone and development of the rat hippocampus: morphological alterations in granule and pyramidal cells. Neuroscience 19:1217-1226.
Rivera, S., and Lock, B. (2008). The reptilian thyroid and parathyroid glands. Vet. Clin. North Am. Exot. Anim. Pract. 11, 163–175, viii.
Shafiee SM, Vafaei AA, Rashidy-Pour A. (2016). Effects of maternal hypothyroidism during pregnancy on learning, memory and hippocampal BDNF in rat pups: Beneficial effects of exercise. Neuroscience. Aug 4;329:151-61.
Sui L, Anderson WL, Gilbert ME. (2005). Impairment in short-term but enhanced long-term synaptic potentiation and ERK activation in adult hippocampal area CA1 following developmental thyroid hormone insufficiency. Toxicol Sci 85:647-656.
Sui L, Gilbert ME. (2003). Pre- and postnatal propylthiouracil-induced hypothyroidism impairs synaptic transmission and plasticity in area CA1 of the neonatal rat hippocampus. Endocrinology 144:4195-4203.
Tamasy V, Meisami E, Vallerga A, Timiras PS. (1986). Rehabilitation from neonatal hypothyroidism: spontaneous motor activity, exploratory behavior, avoidance learning and responses of pituitary--thyroid axis to stress in male rats. Psychoneuroendocrinology 11:91-103.
Taylor MA, Swant J, Wagner JJ, Fisher JW, Ferguson DC. (2008). Lower thyroid compensatory reserve of rat pups after maternal hypothyroidism: correlation of thyroid, hepatic, and cerebrocortical biomarkers with hippocampal neurophysiology. Endocrinology 149:3521-3530.
Vara H, Martinez B, Santos A, Colino A. (2002). Thyroid hormone regulates neurotransmitter release in neonatal rat hippocampus. Neuroscience 110:19-28.
Wheeler SM, McAndrews MP, Sheard ED, Rovet J. (2012). Visuospatial associative memory and hippocampal functioning in congenital hypothyroidism. J Int Neuropsychol Soc 18:49-56.
Wheeler SM, McLelland VC, Sheard E, McAndrews MP, Rovet JF. (2015). Hippocampal Functioning and Verbal Associative Memory in Adolescents with Congenital Hypothyroidism. Front Endocrinol (Lausanne) 6:163.
Wheeler SM, Willoughby KA, McAndrews MP, Rovet JF. (2011). Hippocampal size and memory functioning in children and adolescents with congenital hypothyroidism. J Clin Endocrinol Metab 96:E1427-1434.
Williams GR. (2008). Neurodevelopmental and Neurophysiological Actions of Thyroid Hormone. Journal of Neuroendocrinology , 20, 784–794.
Willoughby KA, McAndrews MP, Rovet J. (2013). Effects of early thyroid hormone deficiency on children's autobiographical memory performance. J Int Neuropsychol Soc 19:419-429.
Willoughby KA, McAndrews MP, Rovet JF. (2014). Effects of maternal hypothyroidism on offspring hippocampus and memory. Thyroid 24:576-584.
Zimmermann MB. (2007). The adverse effects of mild-to-moderate iodine deficiency during pregnancy and childhood: a review. Thyroid. 17(9):829–835.
Zimmermann MB. (2012). The effects of iodine deficiency in pregnancy and infancy. Paediatr Perinat Epidemiol. 26(Suppl 1):108–117.
Zoeller RT, Rovet J. (2004). Timing of thyroid hormone action in the developing brain: clinical observations and experimental findings. J Neuroendocrinol 16:809–818.